# D-Arginine and D-ornithine metabolism - Homo sapiens (human)
KEGG pathway hsa00472
Organism: Homo sapiens (human) (Eukaryotes > Animals > Mammals > Primates)
Class: Metabolism > Metabolism of other amino acids

Reactions
D-Ornithine => 5-Amino-2-oxopentanoic acid. D-Ornithine + H2O + Oxygen <=> 5-Amino-2-oxopentanoic acid + Ammonia + Hydrogen peroxide (R02457, EC 1.4.3.3). Catalysed by D-amino-acid oxidase: DAO (1610).
D-Arginine => 5-Guanidino-2-oxopentanoate. D-Arginine + H2O + Oxygen <=> 5-Guanidino-2-oxopentanoate + Ammonia + Hydrogen peroxide (R02923, EC 1.4.3.3). Catalysed by D-amino-acid oxidase: DAO.
